Cysteine metabolic circuitries: druggable targets in cancer
Cysteine metabolic circuitries: druggable targets in cancer. Vasco D. B. Bonifácio, et al. Br J Cancer. 2021 Mar 2;124(5):862-879. PMC7921671, F5

a Drugs targeting cysteine metabolism. b Key inhibition targets and interplay between the trans-sulphuration pathway, the xCT antiporter and ferroptosis. c Inhibition of glutathione- and thioredoxin-dependent antioxidant pathways by sulphasalazine or auranofin combined with L-BSO. d Novel selenium-chrysin nanoformulations acting as inhibitors of glutathione bioavailability/synthesis and CBS activity. CBS cystathionine β-synthase, CSE cystathionine γ-lyase, GCS γ-glutamyl cysteine synthetase, GSS glutathione synthetase, Pyr pyruvate, α-KB α-ketobutyrate, GSH glutathione reduced form, GSSG glutathione oxidised form, ROS reactive oxygen species, FIN ferroptosis-inducing compounds.

Automatic matches of the figure's words to Homo sapiens gene names (unchecked): CIC, CBS, CTH, GSS
Automatic matches of the figure's words to Mus musculus gene names (unchecked): Cic, ci, oh, Cbs, hs, Cth, Gss, fa
